Reaction: H2O + Lacto-N-tetraose <-> Lactose + Lacto-N-biose (SABIO-RK)

Bifidobacterium bifidum: lacto-N-biosidase (EC 3.2.1.140), lnbB (B3TLD6). Source: Crystal structures of a glycoside hydrolase family 20 lacto-N-biosidase from Bifidobacterium bifidum (PMID 23479733).
  Lacto-N-tetraose + H2O => Lacto-N-biose + Lactose; rate law Michaelis-Menten; recombinant; 30 °C; kcat 42.1 ± 0.8 s^-1, concentration(unknown compound) 1.3e-08 M, kcat/Km(Lacto-N-tetraose) 6.72e+04 ± 1900 M^-1 s^-1, Km(Lacto-N-tetraose) 0.000626 ± 2.3e-05 M
Bifidobacterium longum: lacto-N-biosidase (EC 3.2.1.140), lnbX (P0DW93). Source: Lacto-N-biosidase encoded by a novel gene of Bifidobacterium longum subspecies longum shows unique substrate specificity and requires a designated chaperone for its active expression (PMID 23843461).
  Lacto-N-tetraose + H2O => Lactose + Lacto-N-biose; rate law Michaelis-Menten; recombinant; 25 °C; Km(Lacto-N-tetraose) 0.000401 ± 1.5e-05 M, concentration(unknown compound) 1.8e-09 M, kcat 113 ± 2 s^-1, kcat/Km(Lacto-N-tetraose) 2.82e+05 ± 7000 M^-1 s^-1